LRP1: innate immunity interactions
Curated in InnateDB. Organism: Homo sapiens.

- ZFP41 interacts with LRP1 (physical association). anti tag coimmunoprecipitation, epithelial cell, embryonic kidney cell line, PMID 26186194